EC 1.1.1.245: cyclohexanol dehydrogenase (BRENDA)
Reaction: Cyclohexanol + NAD+ = cyclohexanone + NADH + H+
Class: Oxidoreductases > Acting on the CH-OH group of donors > With NAD+ or NADP+ as acceptor
Synonyms: alcohol dehydrogenase, CHXON, cyclohexanol dehydrogenase II, dehydrogenase, cyclohexanol, SSADH
BRENDA pathways: cyclohexanol degradation; ethanol fermentation; propanol degradation; valine metabolism
KEGG pathways: Biosynthesis of secondary metabolites; Butanoate metabolism; Fatty acid degradation; Glycolysis / Gluconeogenesis; Microbial metabolism in diverse environments; Propanoate metabolism; Pyruvate metabolism
MetaCyc pathways: (S)-propane-1,2-diol degradation; L-isoleucine degradation II; L-valine degradation II; acetaldehyde biosynthesis I; acetylene degradation (anaerobic); butanol and isobutanol biosynthesis (engineered); cyclohexanol degradation; ethanol degradation I; ethanol degradation II; ethanolamine utilization; heterolactic fermentation; mixed acid fermentation; propane degradation I; propane degradation II; pyruvate fermentation to butanol I; pyruvate fermentation to butanol II (engineered); pyruvate fermentation to ethanol I; pyruvate fermentation to ethanol II; pyruvate fermentation to ethanol III; pyruvate fermentation to hexanol (engineered); pyruvate fermentation to isobutanol (engineered); salicin biosynthesis; salicortin biosynthesis; superpathway of fermentation (Chlamydomonas reinhardtii); toluene degradation to benzoate

Dangel, W.; Tschech, A.; Fuchs, G. Enzyme reactions involved in anaerobic cyclohexanol metabolism by a denitrifying Pseudomonas species (1989), Arch. Microbiol., 152, 273-279.
Organisms: Pseudomonas sp.
Natural substrates and products: cyclohexanol + NAD+ -> cyclohexanone + NADH (inducible); cyclohexanol + NAD+ -> cyclohexanone + NADH (metabolism of cyclohexane)
Substrates and products: 1,2-cycloheptanediol + NAD+ -> cycloheptane-1,2-dione + NADH (relative oxidation activity at 25% the rate of cyclohexanol oxidation); 1-heptanol + NAD+ -> heptanal + NADH (relative oxidation activity at 32% the rate of cyclohexanol oxidation); 1-hexanol + NAD+ -> hexanal + NADH (relative oxidation activity at 7% the rate of cyclohexanol oxidation); 2-cyclohexanol + NAD+ <=> 2-cyclohexenone + NADH (relative oxidation activity at 142% the rate of cyclohexanol oxidation; product: slow reduction); 2-hydroxycyclohexanone + NADH -> ? + NAD+ (relative activity at 50% the rate of cyclohexanone reduction); cycloheptanone + NADH -> cycloheptanol + NAD+ (relative activity at 10% the rate of cyclohexanone reduction); cyclohexan-1,2-diol + NAD+ <=> cyclohexane-1,2-dione + NADH (relative oxidation activity at 15% the rate of cyclohexanol oxidation; product: slow reduction); cyclohexane-1,3-diol + NAD+ <=> cyclohexane-1,3-dione + NADH (relative oxidation activity at 14% the rate of cyclohexanol oxidation; product: slow reduction); cyclohexane-1,4-diol + NAD+ <=> cyclohexane-1,4-dione + NADH (relative oxidation activity at 36% the rate of cyclohexanol oxidation; product: relative reduction activity at 240% the rate of cyclohexanone reduction); cyclohexanol + NAD+ <=> cyclohexanone + NADH; cyclopentanol + NAD+ <=> cyclopentanone + NADH (product: relative reduction activity at 4% the rate of cyclohexanone reduction); 2-hydroxycyclohexanone, 1,3,5-trihydroxycyclohexane, menthol, ethanol, 1-propanol, 1-butanol and 1-pentanol are not oxidized with NAD+; product: 2-cyclopentenone, 1,3-cyclohexanedione, 1,3-cyclopentanedione and 5-oxocapronate are not reduced with NADH
Cofactors: NAD+; NADP+ (less than 5% activity than with NAD+)
KM: 0.04 mM for NAD+; 0.05 mM for Cyclohexanol
Specific activity: 0.8 µmol/min/mg (oxidation of cyclohexanol at pH 7.8); 1.9 µmol/min/mg (reduction of cyclohexanone at pH 7.8); 2.5 µmol/min/mg (pH 10)
pH optimum: 10
pH stability: 10.5 (rapid inactivation above pH 10.5)
Storage: -20°C, stable for several days

Donoghue, N.A.; Trudgill, P.W. The metabolism of cyclohexanol by Acinetobacter NCIB 9871 (1975), Eur. J. Biochem., 60, 1-7.
Organisms: Acinetobacter sp., Acinetobacter sp. NCIB 9871
Natural substrates and products: cyclohexanol + NAD+ -> cyclohexanone + NADH (inducible) [Acinetobacter sp., Acinetobacter sp. NCIB 9871]
Substrates and products: cyclohexanol + NAD+ -> cyclohexanone + NADH [Acinetobacter sp., Acinetobacter sp. NCIB 9871]
Cofactors: NAD+ [Acinetobacter sp.]
Specific activity: 0.28 µmol/min/mg (cell extract at pH 10) [Acinetobacter sp.]

Trower, M.K.; Buckland, R.M.; Higgins, R.; Griffin, M. Isolation and characterization of a cyclohexane-metabolizing Xanthobacter sp. (1985), Appl. Environ. Microbiol., 49, 1282-1289.
Organisms: Xanthobacter sp.
Natural substrates and products: cyclohexanol + NAD+ <=> cyclohexanone + NADH (metabolism of cyclohexane)
Substrates and products: cyclohexan-1,2-diol + NAD+ -> cyclohexane-1,2-dione + NADH; cyclohexane-1,3-diol + NAD+ -> cyclohexane-1,3-dione + NADH; cyclohexane-1,4-diol + NAD+ -> cyclohexane-1,4-dione + NADH; cyclohexanol + NAD+ -> cyclohexanone + NADH (preferred substrate); cyclohexane-1,2-dione is not oxidized with NAD+
Cofactors: NAD+; NADP+ (weaker activity than with NAD+)
KM: 0.0013 mM for Cyclohexanol (pH 10.3); 0.41 mM for Cyclohexane-1,2-diol (pH 10.3); 0.5 mM for Cyclohexane-1,3-diol (pH 10.3); 0.59 mM for Cyclohexane-1,4-diol (pH 10.3)
Specific activity: 0.87 µmol/min/mg
pH optimum: 10.1-10.5 (oxidation of alcohol)

Stirling, L.A.; Perry, J.J. Purification and properties of a nicotinamide adenine dinucleotide-linked cyclohexanol dehydrogenase from a Nocardia species (1980), Curr. Microbiol., 4, 37-40.
Organisms: Nocardia sp.
Substrates and products: 1-butanol + NAD+ -> butanal + NADH (poor substrate); 1-decanol + NAD+ -> dodecanal + NADH (poor substrate); 1-dodecanol + NAD+ -> dodecanal + NADH (poor substrate); 1-heptanol + NAD+ -> heptanal + NADH (poor substrate); 1-octanol + NAD+ -> octanal + NADH (poor substrate); 2,3-butanediol + NAD+ -> ? + NADH (relative activity at 4% the rate of cyclohexanol oxidation); 2,3-dimethylcyclohexanol + NAD+ -> 2,3-dimethylcyclohexanone + NADH (relative activity at 78% the rate of cyclohexanol oxidation); 2,6-dimethylcyclohexanol + NAD+ -> 2,6-dimethylcyclohexanone + NADH (relative activity at 14% the rate of cyclohexanol oxidation); 2-methyl-1-pentanol + NAD+ -> 2-methylpentanal + NADH (poor substrate); 2-methylcyclohexanol + NAD+ -> 2-methylcyclohexanone + NADH (relative activity at 51% the rate of cyclohexanol oxidation); 2-pentanol + NAD+ -> 2-pentanone + NADH (relative activity at 43% the rate of cyclohexanol oxidation); 2-propanol + NAD+ -> acetone + NADH (relative activity at 19% the rate of cyclohexanol oxidation); 3-cyclohexyl-1-propanol + NAD+ -> 3-cyclohexyl-1-propanal + NADH (poor substrate); 3-hexanol + NAD+ -> 3-hexanone + NADH (relative activity at 196% the rate of cyclohexanol oxidation); 3-methylcyclohexanol + NAD+ -> 3-methylcyclohexanone + NADH (relative activity at 74% the rate of cyclohexanol oxidation); 4-heptanol + NAD+ -> 4-heptanone + NADH (relative activity at 125% the rate of cyclohexanol oxidation); 4-methyl-1-pentanol + NAD+ -> 4-methylpentanal + NADH (poor substrate); 4-methylcyclohexanol + NAD+ -> 4-methylcyclohexanone + NADH (relative activity at 66% the rate of cyclohexanol oxidation); benzyl alcohol + NAD+ -> benzaldehyde + NADH (poor substrate); cyclohexan-1,2-diol + NAD+ -> cyclohexane-1,2-dione + NADH (relative oxidation activity at 43% the rate of cyclohexanol oxidation); cyclohexane-1,3-diol + NAD+ -> cyclohexane-1,3-dione + NADH (relative oxidation activity at 96% the rate of cyclohexanol oxidation); cyclohexane-1,4-diol + NAD+ -> cyclohexane-1,4-dione + NADH (relative oxidation activity at 91% the rate of cyclohexanol oxidation); cyclohexanol + NAD+ -> cyclohexanone + NADH (product: reverse reaction at pH 7); cyclooctanol + NAD+ -> cyclooctanone + NADH (relative activity at 500% the rate of cyclohexanol oxidation); cyclopentanol + NAD+ -> cyclopentanone + NADH (relative oxidation activity at 232% the rate of cyclohexanol oxidation)
Inhibitors (-): p-chloromercuribenzoate (100% inhibition)
KM: 0.024 mM for NAD+; 0.037 mM for Cyclohexanol
Specific activity: 143.5 µmol/min/mg (purified enzyme)
Molecular weight: 145000 Da (gel filtration)
pH optimum: 10.5
Thermal stability: 45 °C (1 min 50% loss of activity); 55 °C (1 min 85% loss of activity); 60 °C (1 min 95% loss of activity)
Purification: 126fold, affinity chromatograpy

Anderson M.A.; Hall, R.A.; Griffin, M. Microbial metabolism of alicyclic hydrocarbons: cyclohexane catabolism by a pure strain of Pseudmonas sp. (1980), J. Gen. Microbiol., 120, 89-94.
Organisms: Pseudomonas sp.
Specific activity: 0.04 µmol/min/mg (cell extract)
pH optimum: 10.6

Tae-Kang, K.; Choi, J.H.; Rhee, I.K. Purification and characterization of a cyclohexanol dehydrogenase from Rhodococcus sp. TK6 (2002), J. Microbiol. Biotechnol., 12, 39-45.
Organisms: Rhodococcus sp., Rhodococcus sp. TK6
Substrates and products: 1-butanol + NAD+ -> butanal + NADH (relative activity at 20% the rate of cyclohexanol oxidation) [Rhodococcus sp.]; 1-hexanol + NAD+ -> hexanal + NADH (relative oxidation activity at 21% the rate of cyclohexanol oxidation) [Rhodococcus sp.]; 1-pentanol + NAD+ -> n-pentanal + NADH (relative activity at 23% the rate of cyclohexanol oxidation) [Rhodococcus sp.]; 1-propanol + NAD+ -> propionaldehyde + NADH (relative activity at 20% the rate of cyclohexanol oxidation) [Rhodococcus sp.]; 2-butanol + NAD+ -> 2-butanone + NADH (relative activity at 44% the rate of cyclohexanol oxidation) [Rhodococcus sp.]; 2-methyl-1-butanol + NAD+ -> 2-methyl-1-butanal + NADH (relative activity at 26% the rate of cyclohexanol oxidation) [Rhodococcus sp.]; 2-methyl-1-propanol + NAD+ -> isobutyraldehyde + NADH (relative activity at 17% the rate of cyclohexanol oxidation) [Rhodococcus sp.]; 2-methyl-2-propanol + NAD+ -> ? + NADH (relative activity at 16% the rate of cyclohexanol oxidation) [Rhodococcus sp.]; 2-propanol + NAD+ -> acetone + NADH (relative activity at 17% the rate of cyclohexanol oxidation) [Rhodococcus sp.]; cis-cyclopentane-1,2-diol + NAD+ -> ? + NADH (relative activity at 27% the rate of cyclohexanol oxidation) [Rhodococcus sp.]; cyclohexan-1,2-diol + NAD+ -> cyclohexane-1,2-dione + NADH (relative oxidation activity of cis-isomer at 28% the rate of cyclohexanol oxidation) [Rhodococcus sp., Rhodococcus sp. TK6]; cyclohexan-1,2-diol + NAD+ -> cyclohexane-1,2-dione + NADH (relative oxidation activity of cis/trans mixture at 123% the rate of cyclohexanol oxidation) [Rhodococcus sp.]; cyclohexan-1,2-diol + NAD+ -> cyclohexane-1,2-dione + NADH (relative oxidation activity of trans-isomer at 146% the rate of cyclohexanol oxidation) [Rhodococcus sp.]; cyclohexane-1,3-diol + NAD+ -> cyclohexane-1,3-dione + NADH (relative oxidation activity at 28% the rate of cyclohexanol oxidation) [Rhodococcus sp.]; cyclohexane-1,4-diol + NAD+ -> cyclohexane-1,4-dione + NADH (relative oxidation activity at 22% the rate of cyclohexanol oxidation) [Rhodococcus sp.]; cyclohexanol + NAD+ -> cyclohexanone + NADH [Rhodococcus sp., Rhodococcus sp. TK6]; cyclopentanol + NAD+ -> cyclopentanone + NADH (relative oxidation activity at 77% the rate of cyclohexanol oxidation) [Rhodococcus sp., Rhodococcus sp. TK6]; ethane-1,2-diol + NAD+ -> glyoxal + NADH (relative activity at 5% the rate of cyclohexanol oxidation) [Rhodococcus sp.]; ethanol + NAD+ -> acetaldehyde + NADH (relative activity at 20% the rate of cyclohexanol oxidation) [Rhodococcus sp., Rhodococcus sp. TK6]; hexane-1,2-diol + NAD+ -> 2-oxohexanal + NADH (relative activity at 84% the rate of cyclohexanol oxidation) [Rhodococcus sp.]; hexane-1,6-diol + NAD+ -> hexanedial + NADH (relative activity at 21% the rate of cyclohexanol oxidation) [Rhodococcus sp.]; methanol + NAD+ -> formaldehyde + NADH + H+ (relative activity at 2% the rate of cyclohexanol oxidation) [Rhodococcus sp., Rhodococcus sp. TK6]; propane-1,2-diol + NAD+ -> methylglyoxal + NADH (relative activity at 30% the rate of cyclohexanol oxidation) [Rhodococcus sp.]; propane-1,3-diol + NAD+ -> ? + NADH (relative activity at 7% the rate of cyclohexanol oxidation) [Rhodococcus sp.]; trans-cyclohexane-1,2-diol + NAD+ -> cyclohexane-1,2-dione + NADH + H+ [Rhodococcus sp.]; trans-cyclopentane-1,2-diol + NAD+ -> ? + NADH (relative activity at 114% the rate of cyclohexanol oxidation) [Rhodococcus sp.]
Cofactors: NAD+ (isoenzyme II) [Rhodococcus sp.]
Metals and ions: Ba2+ (increase of activity at 10 mM) [Rhodococcus sp.]; Mg2+ (increase of activity at 10 mM) [Rhodococcus sp.]
Inhibitors (-): Al3+ (almost complete inhibition of activity at 10 mM) [Rhodococcus sp.]; Ca2+ (inhibition of activity at 10 mM) [Rhodococcus sp.]; Co2+ (inhibition of activity at 10 mM) [Rhodococcus sp.]; Cu2+ (almost complete inhibition of activity at 10 mM) [Rhodococcus sp.]; Mn2+ (93% inhibition of activity at 10 mM) [Rhodococcus sp.]; Zn2+ (91% inhibition of activity at 10 mM) [Rhodococcus sp.]
KM: 0.0017 mM for Cyclohexanol (isoenzyme II at pH 7.6) [Rhodococcus sp.]; 0.0028 mM for trans-Cyclohexane-1,2-diol (isoenzyme II at pH 7.6) [Rhodococcus sp.]; 0.0135 mM for hexane-1,2-diol (isoenzyme II at pH 7.6) [Rhodococcus sp.]; 0.0137 mM for trans-cyclopentane-1,2-diol (isoenzyme II at pH 7.6) [Rhodococcus sp.]; 0.0142 mM for Cyclopentanol (isoenzyme II at pH 7.6) [Rhodococcus sp.]
Specific activity: 127 µmol/min/mg (purified enzyme) [Rhodococcus sp.]
Subunits: dimer (2 * 28000, SDS-PAGE, isoenzyme II) [Rhodococcus sp.]
Molecular weight: 28000 Da (2 * 28000, SDS-PAGE, isoenzyme II) [Rhodococcus sp.]; 60000 Da (gel filtration, isoenzyme II) [Rhodococcus sp.]
pH stability: 7.5-8.5 (stable) [Rhodococcus sp.]
Thermal stability: 4 °C (labile) [Rhodococcus sp.]; 40 °C (90% activity after incubation for 20 min) [Rhodococcus sp.]; 50 °C (less than 20% activity after incubation for 20 min) [Rhodococcus sp.]
Purification: 9.8fold, isoenzyme II [Rhodococcus sp.]
Names used: cyclohexanol dehydrogenase II (isoenzyme) [Rhodococcus sp.]

Giordano, A.; Febbraio, F.; Russo, C.; Rossi, M.; Raia, C.A. Evidence for co-operativity in coenzyme binding to tetrameric Sulfolobus solfataricus alcohol dehydrogenase and its structural basis: fluorescence, kinetic and structural studies of the wild-type enzyme and non-co-operative N249Y mutant (2005), Biochem. J., 388, 657-667.
Organisms: Saccharolobus solfataricus
Substrates and products: cyclohexanol + NAD+ -> cyclohexanone + NADH + H+
Cofactors: NADH (enzyme exhibits linearity of NAD(H) binding at pH 9.8 and at moderate ionic strength, in addition to positive cooperativity at pH 7.8 and 6.8, and at pH 9.8 in the presence of salt. NADH binding is positively cooperative below 20°C and negatively cooperative at 4050°. Steady-state kinetic measurements show that SsADH displays standard MichaelisMenten kinetics between 35°C and 45°C, but exhibits positive and negative cooperativity for NADH oxidation below and above this range of temperatures, respectively. Mutant N249Y displays non-cooperative behavious in coenzyme binding under the same experimental conditions used for the wild-type enzyme)
KM: steady-state kinetic measurements show that SsADH displays standard MichaelisMenten kinetics between 35°C and 45°C, but exhibits positive and negative cooperativity for NADH oxidation below and above this range of temperatures, respectively
Variants: N249Y (mutant N249Y displays non-cooperative behavious in coenzyme binding under the same experimental conditions used for the wild-type enzyme (that exhibits linearity of NAD(H) binding at pH 9.8 and at moderate ionic strength, in addition to positive cooperativity at pH 7.8 and 6.8, and at pH 9.8 in the presence of salt. NADH binding is positively cooperative below 20°C and negatively cooperative at 4050°))
Names used: SSADH

Secundo, F.; Russo, C.; Giordano, A.; Carrea, G.; Rossi, M.; Raia, C.A. Temperature-induced conformational change at the catalytic site of Sulfolobus solfataricus alcohol dehydrogenase highlighted by Asn249Tyr substitution. A hydrogen/deuterium exchange, kinetic, and fluorescence quenching study (2005), Biochemistry, 44, 11040-11048.
Organisms: Saccharolobus solfataricus
Substrates and products: 1-propanol + NAD+ -> propionaldehyde + NADH; benzyl alcohol + NAD+ -> benzylaldehyde + NADH; cyclohexanol + NAD+ -> cyclohexanone + NADH + H+; cyclohexanol + NAD+ -> cyclohexanone + NADH + H+ (temperature-induced conformational change is associated with the flexible loops directly involved in the substrate and coenzyme binding)
Cofactors: NAD+; NAD+ (temperature-induced conformational change is associated with the flexible loops directly involved in the substrate and coenzyme binding)
Subunits: homotetramer (4 * 37500, SDS-PAGE)
Molecular weight: 37500 Da (4 * 37500, SDS-PAGE); 150000 Da (SDS-PAGE)
Temperature range: 30-65 °C
Cloning: expressed in Escherichia coli
Names used: alcohol dehydrogenase; SSADH

Karande, R.; Salamanca, D.; Schmid, A.; Buehler, K. Biocatalytic conversion of cycloalkanes to lactones using an in-vivo cascade in Pseudomonas taiwanensis VLB120 (2017), Biotechnol. Bioeng., 115, 312-320 .
Organisms: Acidovorax sp.
Protein: A0A2D0WG37
Cloning: expression in Pseudomonas taiwanensis VLB120
Application: synthesis (synthesis of lactones from cycloalkanes. A heterologous pathway comprising enzymes with compatible kinetics is designed in Pseudomonas taiwanensis VLB120 enabling in-vivo cascade for synthesizing lactones from cycloalkanes. The respective pathway includes cytochrome P450 monooxygenase (CHX), cyclohexanol dehydrogenase (CDH), and cyclohexanone monooxygenase (CHXON) from Acidovorax sp. CHX100. Resting cells of the recombinant host Pseudomonas taiwanensis VLB120 convert cyclohexane, cyclohexanol, and cyclohexanone to epsilon-caprolactone at 22, 80-100, and 170 U/g cell dry weight, respectively. Cyclohexane (5 mM) is completely converted with a selectivity of 65% for epsilon-caprolactone formation in 2 h without accumulation of intermediate products)
Names used: CHXON